Ortholog: Lymphocystis disease virus RNA-directed DNA polymerase
KEGG ortholog K26653
